Relations of Homo sapiens LOXL3 in Comparative Toxicogenomics Database, through Pathway Commons
Gene-to-gene relations here were derived automatically, often by joining two papers through a shared chemical. They need not mean that one gene acts on the other.

LOXL3 is affected by 17beta-estradiol [PMID 31614463]; 2,3,7,8-tetrachlorodibenzodioxine [PMID 20106945, 21632981, 27562557]; CGP 52608 [PMID 28238834]; Monobutylphthalate [PMID 37741207]; N(alpha)-methyl-L-tryptophan [PMID 31054353]; all-trans-retinoic acid [PMID 33167477]; arsenite(3-) [PMID 22959463]; atrazine [PMID 22378314, 25929836]; benzo[a]pyrene [PMID 27901495]; carbamazepine [PMID 25979313]; chromium(6+) [PMID 28596144]; deoxynivalenol [PMID 31863870]; dexamethasone [PMID 25047013]; irinotecan [PMID 18927307]; niclosamide [PMID 36318118]; silicon dioxide [PMID 25895662]; sunitinib [PMID 31533062]; tris(2-butoxyethyl) phosphate [PMID 29024780]; tunicamycin [PMID 22378314]; valproic acid [PMID 17292431, 23179753, 25979313, 28001369].
LOXL3 is in a complex with RORA.